Causal activity model. Organism: Homo sapiens.

1. ribonuclease T2 activity, enabled by RNASET2 [PMID 38697119]
   ribonucleotide-ribonucleotide(2-) residue (located in lysosomal lumen) => a 3'-end 2',3'-cyclophospho-GMP(2−) residue (located in lysosomal lumen) [PMID 38697119]
   occurs in: lysosomal lumen (part of plasmacytoid dendritic cell) [PMID 16620762]
   part of: innate immune response [PMID 38697119]

2. 5'-3' RNA exonuclease activity, enabled by PLD3 [PMID 38697119]
   a 3'-end 2',3'-cyclophospho-GMP(2−) residue (located in lysosomal lumen) => 2',3'-cyclic GMP(1-) (located in lysosomal lumen) [PMID 38697119]
   occurs in: lysosomal lumen (part of plasmacytoid dendritic cell) [PMID 29386126]
   part of: innate immune response [PMID 38697119]

3. 5'-3' RNA exonuclease activity, enabled by PLD3 [PMID 38697119]
   5'-end 5'-hydroxy ribonucleotidyl-ribonucleotide(1−) (located in lysosomal lumen) => 3'-end ribonucleotide 3'-phosphate(3-) residue (located in lysosomal lumen) [PMID 38697119]
   occurs in: lysosomal lumen (part of plasmacytoid dendritic cell) [PMID 29386126]
   part of: innate immune response [PMID 38697119]

4. pattern recognition receptor activity, enabled by TLR7 [PMID 38697119]
   occurs in: lysosomal membrane (part of plasmacytoid dendritic cell) [PMID 12738885]
   part of: toll-like receptor 7 signaling pathway (part of innate immune response) [PMID 38697119]
   small-molecule activator (+): 3'-end ribonucleotide 3'-phosphate(3-) residue (located in lysosomal lumen); 2',3'-cyclic GMP(1-) (located in lysosomal lumen)

Gene products: PLD3, RNASET2, TLR7

Model: Activation of TLR7 by PLD3 (Human)
Based on PMID:38697119 see graphical abstract.